Pathway figure: Some examples of signaling pathways involved in OS resistant tumor cells to conventional treatment
Paper: Mechanisms of Resistance to Conventional Therapies for Osteosarcoma. Louise Marchandet, et al. Cancers (Basel). 2021 Feb;13(4):683. PMC7915189, F2
Text mining of the figure suggests these Homo sapiens genes: LPRS, LPRS6, GSK3B, CTNNB1, PTEN, MTOR

Caption: Some examples of signaling pathways involved in OS resistant tumor cells to conventional treatment. Cell surface-receptors, such as tyrosine kinase receptors (RTKs), are disturbed in resistant cells to chemotherapy. Over-expression and phosphorylation of RTKs activate signaling pathways such as mitogen-activated protein kinases (MAPK) or phosphoinositol 3-kinase (PI3K)-protein kinase signaling pathway. Activation of MAPK and/or PI3K leads to proliferation and survival, respectively. Several WNT ligands (WNT 10b) and receptors (lipoprotein receptor-related protein 5—LRP5) and β-catenin are over-expressed and activate the WNT/β-catenin pathway leading to β-catenin overexpression. β-catenin is able to repress syndecan-2 leading to inhibition of apoptosis and chemosensitivity.
